# Juberg-Hayward syndrome
KEGG disease H02581
Category: Congenital malformation

Juberg-Hayward syndrome (JHS) is a rare autosomal recessive malformation syndrome, characterized by cleft lip/palate, microcephaly, ptosis, short stature, hypoplasia or aplasia of thumbs, and dislocation of radial head and fusion of humerus and radius leading to elbow restriction. It has been reported that JHS is caused by mutations in ESCO2, a gene involved in cohesin complex formation.

[Genes]
- ESCO2 (establishment of sister chromatid cohesion N-acetyltransferase 2)

[Pathways]
- Cell cycle (hsa04110)

[Networks]
- Chromosome cohesion and segregation (nt06512)

[Classification]
- Human diseases in ICD-11 classification > 20 Developmental anomalies > Multiple developmental anomalies or syndromes > LD2F  Syndromes with multiple structural anomalies, without predominant body system involvement
- Pathway-based classification of diseases > Cellular processes > nt06512  Chromosome cohesion and segregation

[Cross-references]
- ICD-11: LD2F.1Y
- MeSH: C537690
- OMIM: 216100

[References]
- Hedera P and Innis JW. Juberg-Hayward syndrome: report of a new patient with severe phenotype and novel clinical features. Am J Med Genet A 122A:257-60 (2003) doi:10.1002/ajmg.a.20263
- Kantaputra PN et al. Juberg-Hayward syndrome is a cohesinopathy, caused by mutation in ESCO2. Eur J Orthod 43:45-50 (2021) doi:10.1093/ejo/cjaa023
